Hedgehog Pathway Inhibitors against Tumor Microenvironment
Hedgehog Pathway Inhibitors against Tumor Microenvironment. Silpa Gampala, et al. Cells. 2021 Nov;10(11):3135. PMC8619966, F1

SHH signaling pathway and its immunosuppressive tumor microenvironment. Right panel represents the ON-OFF signaling of the HH pathway. In the absence of HH ligand, Ptch1 inhibits surface localization of Smo, leaving Sufu free to bind to Gli, thus repressing it and preventing HH target gene expression. In the presence of HH ligand, Gli is released from Sufu to translocate into the nucleus, thus activating HH target genes. Left panel elaborates different immunosuppressive cell types infiltrated into the tumor microenvironment and the associated cytokines and growth factors. Oncogenic HH signaling recruits immune cells such as tumor-associated macrophages (TAMs), immune-suppressive myeloid-derived suppressor cells (MDSCs) for immune modulation.

Text mining of the figure suggests these Homo sapiens genes: IL6, CCL28, IL10, IL13, IL4, IL18, SUFU, SMO
Text mining of the figure suggests these Mus musculus genes: Il6, Ccl28, Il10, Il13, Il4, Il18, Caf, lg, Sufu, Smo
